Pathway figure: The retinoblastoma gene product (Rb) pathway
Paper: Pathogenesis of lung cancer signaling pathways: roadmap for therapies. E. Brambilla, et al. Eur Respir J. ;33(6):1485-1497. PMC2762943, F2
Text mining of the figure suggests these Homo sapiens genes: E2F1, TP53, E2F4, E2F3, E2F7, E2F8, E2F5, E2F2, E2F6

Caption: The retinoblastoma gene product (Rb) pathway. Rb is the main downstream effector of p53 in the control of G1 arrest. This Rb function depends on the level of phosphorylation of Rb, which is achieved by cyclin-dependent kinases (CDK) 2 and 4 in complex with either cyclin E or cyclin D1. These kinases complexes are retro-controlled by the following CDK inhibitors: p21 (the transcriptional target of p53), p16 (INK4β) and p27 (kip1). Phosphorylated Rb releases E2F1 from binding to Rb, which allows E2F1 transcriptional activities on S-phases genes target and disrupt the G1 checkpoint. Loss of functional CDK inhibitors p53, activation/gain of cyclin D1 or cyclin E, and Rb loss all result in E2F1 activation and disruption of the G1 checkpoint.
